Plasma lipoprotein transport within the body and regulatory pathways of neuropathic pain
Plasma Lipoproteins as Key Regulators in Neuropathic Pain: A Comprehensive Review of Mechanisms and Clinical Potential. Hao Wei, et al. Pain Ther. 2026 Apr 20;15(3). PMC13172158, F2

Schematic diagram of plasma lipoprotein transport within the body and regulatory pathways of neuropathic pain. In humans, lipids are transported from the intestine as chylomicron particles and from the liver as VLDL/LDL, and are used by various organs, while reverse cholesterol transport occurs via HDL. HDL suppresses the release of inflammatory factors by immune cells, thus exerting anti-inflammatory effects. It also activates signaling pathways through structures such as ApoA1 and ApoM, exerting anti-inflammatory and oxidative stress-suppressing effects. LDL primarily binds to the LOX-1 receptor via its oxidized form (oxLDL), activating the NF-κB pathway to promote inflammation and directly inducing ROS within neurons. The mechanism of VLDL is more complex. On one hand, VLDL can generate large amounts of LPC through molecular modifications such as Lp-PLA2, driving inflammation or sensitizing pain receptors. On the other hand, VLDL can bind to LPS to promote its clearance or directly neutralize specific viruses. (Created in https://BioRender.com)

Candidate Homo sapiens genes, from OCR of the figure and alias matching: ABCA1, S1PR2, STAT3, JAK2, TRPV1
